Curated chemical-gene interactions, Comparative Toxicogenomics Database
Organism: Rattus norvegicus

The compound results in decreased expression of mRNA:
- Cp, Cyp1a1, Cyp2e1, Cyp3a23-3a1, Cyp4a1, F10, G6pc1, Gsta2, Hsp90aa1, Slc22a7, Sult1a1, Ugdh (PMID 17381134)

The compound results in increased expression of mRNA:
- Akr7a3, Gstm1, Hmox1, Igf1, Nucleolin, Nqo1, Slc22a7, St13, Tkt, Txnrd1, Ugt2b1 (PMID 17381134)

The compound results in decreased activity of protein:
- Aadat, Kyat1 (PMID 16765940)
- Cacna1a, Cacna1b (PMID 12770949)

The compound binds to protein:
- Cacna2d1 (PMID 16380257)

The compound results in increased expression of protein:
- Nos2 (PMID 14511393)

Interactions in context:
- CACNA2D1 protein results in increased susceptibility to [the compound affects the activity of [CACNA1D protein co-treated with CACNB3 protein]] (PMID 19796812)
- the compound affects the activity of [CACNA1D protein co-treated with CACNB3 protein] (PMID 19796812)
- the compound affects the reaction [[CACNA1D protein co-treated with CACNB3 protein] results in increased transport of Calcium] (PMID 19796812)
- the compound inhibits the reaction [Freund's Adjuvant promotes the reaction [Capsaicin results in increased secretion of TAC1 protein]] (PMID 14499429)

Effects on cell and tissue processes:
- bisphenol A diglycidyl ether inhibits the reaction [the compound results in decreased behavioral response to ethanol] (PMID 34553211)
- bisphenol A diglycidyl ether inhibits the reaction [[the compound results in decreased behavioral response to ethanol] which results in decreased drinking behavior] (PMID 34553211)
- the compound results in decreased behavioral response to ethanol (PMID 34553211)
- [the compound results in decreased behavioral response to ethanol] which results in decreased drinking behavior (PMID 34553211)
- the compound inhibits the reaction [[Cisplatin affects mechanosensory behavior] which results in increased behavioral response to pain], in Foot (PMID 28962077)
- the compound inhibits the reaction [Cisplatin results in increased behavioral response to pain], in Foot (PMID 28962077)
- the compound inhibits the reaction [Streptozocin results in increased behavioral response to pain], in Foot (PMID 38865809)
- the compound inhibits the reaction [Streptozocin results in increased behavioral response to pain], in Vulva (PMID 38865809)
- the compound inhibits the reaction [[Streptozocin results in increased behavioral response to pain] which results in increased response to heat], in Foot (PMID 38865809)
- the compound affects locomotion involved in locomotory behavior (PMID 28962077)
- [the compound affects locomotion involved in locomotory behavior] which results in decreased neuromuscular process controlling balance (PMID 28962077)
- [the compound co-treated with Cisplatin] affects locomotion involved in locomotory behavior (PMID 28962077)
- [[the compound co-treated with Cisplatin] affects locomotion involved in locomotory behavior] which results in decreased neuromuscular process controlling balance (PMID 28962077)
- the compound inhibits the reaction [Streptozocin results in decreased neuromuscular process controlling balance] (PMID 38865809)
- the compound inhibits the reaction [Cisplatin results in decreased response to heat], in Foot (PMID 28962077)
- the compound affects walking behavior, in Foot (PMID 28962077)
- [the compound co-treated with Cisplatin] affects walking behavior, in Foot (PMID 28962077)

Compound: Gabapentin (MeSH D000077206)
